# Mst27p/Mst28p complex
Organism: Saccharomyces cerevisiae S288C
Source: CYC2008 curated catalogue

Subunits:
1. MST27
2. MST28

Method: Co-purification
References: PMID 12925749